Zeatin biosynthesis (ec00908)

Organism: Escherichia coli K-12 MG1655
Source: ECMDB

Proteins:
tRNA dimethylallyltransferase (miaA, b4171, P16384)

Metabolites:
Dimethylallylpyrophosphate; Pyrophosphate